# alginate production protein
KEGG ortholog K16081
Symbol: algE

[Functional classification]
- KEGG Orthology (KO) > Brite Hierarchies > Protein families: signaling and cellular processes > Transporters
- Transporters > Other transporters > Pores ion channels

[Genes in model organisms]
- Pseudomonas aeruginosa PAO1: algE

[Cross-references]
- TC: 1.B.13.1

[References]
- Hay ID et al. Membrane topology of outer membrane protein AlgE, which is required for alginate production in Pseudomonas aeruginosa. Appl Environ Microbiol 76:1806-12 (2010) doi:10.1128/AEM.02945-09
- Rehm BH et al. Overexpression of algE in Escherichia coli: subcellular localization, purification, and ion channel properties. J Bacteriol 176:5639-47 (1994) PMID:7521870
